Curated chemical-gene interactions, Comparative Toxicogenomics Database
Organism: Cavia

Effects on cell and tissue processes:
- the compound inhibits the reaction [[sodium arsenite results in increased reactive oxygen species metabolic process] which results in increased abundance of Calcium], in Brain, Neurons, Cells, Cultured (PMID 23376091)
- the compound inhibits the reaction [sodium arsenite affects regulation of mitochondrial membrane potential], in Brain, Neurons, Cells, Cultured (PMID 23376091)

Compound: Nifedipine (MeSH D009543)
